ent-kaur-16-ene + 2 reduced [2Fe-2S]-[ferredoxin] + O2 + 2 H(+) = ent-kaur-16-en-19-ol + 2 oxidized [2Fe-2S]-[ferredoxin] + H2O
Rhea reaction RHEA:61536

Participants:
- ent-kaur-16-ene [ent-kaurene]: CHEBI:15415; formula C20H32, charge 0; SMILES C=C1C[C@@]23CC[C@@H]4C(C)(C)CCC[C@@]4(C)[C@@H]2CC[C@@H]1C3
- O2 [dioxygen]: CHEBI:15379; formula O2, charge 0; SMILES O=O
- 2 x reduced [2Fe-2S]-[ferredoxin]: GENERIC:10001; reactive part [2Fe-2S](1+) (CHEBI:33738)
- 2 x H(+) [hydron]: CHEBI:15378; formula H, charge 1; SMILES [H+]
- ent-kaur-16-en-19-ol: CHEBI:15416; formula C20H32O, charge 0; SMILES C=C1C[C@@]23CC[C@@H]4[C@](C)(CO)CCC[C@@]4(C)[C@@H]2CC[C@H]1C3
- H2O [water]: CHEBI:15377; formula H2O, charge 0; SMILES O
- 2 x oxidized [2Fe-2S]-[ferredoxin]: GENERIC:10000; reactive part [2Fe-2S](2+) (CHEBI:33737)
Reaction SMILES (left to right): [H][C@@]12CC[C@@H]3C[C@@]1(CC[C@]1([H])C(C)(C)CCC[C@@]21C)CC3=C.S1[Fe]S[Fe+]1.S1[Fe]S[Fe+]1.O=O.[H+].[H+]>>[H][C@]12CC[C@]34CC(=C)[C@@H](CC[C@@]3([H])[C@]1(C)CCC[C@@]2(C)CO)C4.S1[Fe+]S[Fe+]1.S1[Fe+]S[Fe+]1.[H]O[H]
Status: approved, chemically balanced.
Comment: RHEA:61536 part a RHEA:61532

Literature: PMID:27842068, PMID:28858359
